RHEA:35939: tryprostatin B synthase

Enzyme classification: EC 2.5.1.106, tryprostatin B synthase
Equation: brevianamide F + dimethylallyl diphosphate = tryprostatin B + diphosphate
Left side:
- brevianamide F: CHEBI:64530; formula C16H17N3O2, charge 0; SMILES O=C1N[C@@H](Cc2c[nH]c3ccccc23)C(=O)N2CCC[C@@H]12
- dimethylallyl diphosphate [prenyl diphosphate(3−)]: CHEBI:57623; formula C5H9O7P2, charge -3; SMILES CC(C)=CCOP(=O)([O-])OP(=O)([O-])[O-]
Right side:
- tryprostatin B: CHEBI:72760; formula C21H25N3O2, charge 0; SMILES CC(C)=CCc1[nH]c2ccccc2c1C[C@@H]1NC(=O)[C@@H]2CCCN2C1=O
- diphosphate [diphosphate(3−)]: CHEBI:33019; formula HO7P2, charge -3; SMILES O=P([O-])([O-])OP(=O)([O-])O
Reaction SMILES (left to right): [H][C@@]12CCCN1C(=O)[C@H](CC1=CNC3=C1C=CC=C3)NC2=O.CC(C)=CCOP(=O)([O-])OP(=O)([O-])[O-]>>[H][C@@]12CCCN1C(=O)[C@H](CC1=C(CC=C(C)C)NC3=C1C=CC=C3)NC2=O.O=P([O-])([O-])OP(=O)([O-])O
Status: approved, chemically balanced.
Cross-references: MetaCyc RXN-14418; KEGG R10340

Enzymes curated in Swiss-Prot (3 proteins, 3 organisms):
- Aspergillus fumigatus (Neosartorya fumigata): ftmB, Tryprostatin B synthase ftmB (B9WZX3; experimental; PMID:16000710, PMID:24121553)
- Aspergillus fumigatus (strain ATCC MYA-4609 / CBS 101355 / FGSC A1100 / Af293) (Neosartorya fumigata): ftmB, Tryprostatin B synthase ftmB (Q4WAW7; experimental; PMID:16000710, PMID:18635009, PMID:19113967, PMID:24121553)
- Aspergillus fischeri (strain ATCC 1020 / DSM 3700 / CBS 544.65 / FGSC A1164 / JCM 1740 / NRRL 181 / WB 181) (Neosartorya fischeri): ftmB, Tryprostatin B synthase ftmB (A1DA62; by similarity)

Literature: PMID:16000710, PMID:23090579
